# MMV048
Type: synthetic organic

Targets:
Plasmodium falciparum phosphatidylinositol 4-kinase beta (binding; pKd 6.5; plasmodium falciparum; PMID 28446690)
Plasmodium falciparum phosphatidylinositol 4-kinase beta (binding; pKd 7.0; plasmodium falciparum; PMID 28446690)
Plasmodium falciparum phosphatidylinositol 4-kinase beta (pIC50 7.6; plasmodium falciparum nf54; [3H]-hypoxanthine incorporation assay; PMID 28446690)
Plasmodium falciparum phosphatidylinositol 4-kinase beta (pIC50 5.0; plasmodium cynomolgi; P. cynomolgi assay to assess elimination of hypnozoites (potential as a radical cure); PMID 28446690)
Plasmodium falciparum phosphatidylinositol 4-kinase beta (pIC50 6.8; plasmodium falciparum nf54; Parasite late stage (IV-V) gametocyte assay using luciferase reporter line; PMID 28446690)
Plasmodium falciparum phosphatidylinositol 4-kinase beta (pIC50 6.9; plasmodium falciparum; Indirect SMFA; PMID 28446690)
Plasmodium falciparum phosphatidylinositol 4-kinase beta (pIC50 7.2; plasmodium cynomolgi; P. cynomolgi assay to assess inhibition of liver stage development (prophylactic activity); PMID 28446690)
Plasmodium falciparum phosphatidylinositol 4-kinase beta (pIC50 6.6; plasmodium falciparum nf54; Parasite late stage (IV-V) gametocyte assay: parasitic lactate dehydrogenase (pLDH) assay; PMID 28446690)
Plasmodium falciparum phosphatidylinositol 4-kinase beta (pIC50 6.7; plasmodium falciparum nf54; Parasite early stage (I-III) gametocyte assay using luciferase reporter line; PMID 28446690)